Reaction: acetyl-CoA (MNXM1104266) + monoterpenols (MNXM12287) = Monoterpenol-Acetate-Esters (MNXM570903) + CoA (MNXM727276)
Not balanced or not checked.
Compounds:
- acetyl-CoA (MNXM1104266; chebi:57288), C23H34N7O17P3S, charge -4, SMILES CC(=O)SCCNC(=O)CCNC(=O)[C@H](O)C(C)(C)COP(=O)([O-])OP(=O)([O-])OC[C@H]1O[C@@H](N2C=NC3=C2N=CN=C3N)[C@H](O)[C@@H]1OP(=O)([O-])[O-]
- monoterpenols (MNXM12287; chebi:25411)
- Monoterpenol-Acetate-Esters (MNXM570903; seedM:cpd27533), C2H3O2*, charge 0, SMILES [*]OC(C)=O
- CoA (MNXM727276; chebi:57287), C21H32N7O16P3S, charge -4, SMILES CC(C)(COP(=O)([O-])OP(=O)([O-])OC[C@H]1O[C@@H](N2C=NC3=C2N=CN=C3N)[C@H](O)[C@@H]1OP(=O)([O-])[O-])[C@@H](O)C(=O)NCCC(=O)NCCS

The same reaction in each source database:
- ModelSEED: Acetyl-CoA + Monoterpenols = CoA + Monoterpenol-Acetate-Esters

Names: acetyl-CoA:monoterpenol O-acetyltransferase; MONOTERPENOL-O-ACETYLTRANSFERASE-RXN.c; menthol transacetylase; monoterpenol O-acetyltransferase
EC numbers: 2.3.1.69 (monoterpenol O-acetyltransferase)
Source identifiers: ModelSEED rxn20206
MetaNetX MNXR175573
